MNXR103361: Pyridoxal kinase

Reaction: pyridoxal 5'-phosphate (MNXM161) + H(+) (MNXM1) + ADP (MNXM40333) = pyridoxal (MNXM311) + ATP (MNXM3)
Mass and charge balanced.
EC numbers: 2.7.1.35 (pyridoxal kinase)

The same reaction in each source database:
- BiGG PYDXK (Pyridoxal kinase): ADP C10H12N5O10P2 + H+ + Pyridoxal 5'-phosphate = ATP C10H12N5O13P3 + Pyridoxal
- BiGG PYDXK_1 (Pyridoxal kinase): ADP C10H12N5O10P2 + Pyridoxal 5'-phosphate = ATP C10H12N5O13P3 + Pyridoxal
- KEGG R00174 (ATP:pyridoxal 5'-phosphotransferase): ATP + Pyridoxal <=> ADP + Pyridoxal phosphate
- MetaCyc PYRIDOXKIN-RXN: pyridoxal + ATP => pyridoxal 5'-phosphate + H+ + ADP
- Rhea 10224: pyridoxal + ATP = pyridoxal 5'-phosphate + ADP + H(+)
- SABIO-RK 729: ATP + Pyridoxal = ADP + Pyridoxal phosphate
- ModelSEED rxn00124 (ATP:pyridoxal 5'-phosphotransferase; R00174; RXNBWI-11; pyridoxal 5-phosphate-kinase; pyridoxal kinase; pyridoxal kinase (Pyridoxal); pyridoxal kinase (phosphorylating); pyridoxal phosphokinase; pyridoxine kinase): ATP + Pyridoxal = ADP + Pyridoxal phosphate + H+
- ModelSEED rxn38691 (RXNBWI-11.d; ATP:pyridoxal 5'-phosphotransferase; RXNBWI-11; pyridoxal 5-phosphate-kinase; pyridoxal kinase; pyridoxal kinase (Pyridoxal); pyridoxal kinase (phosphorylating); pyridoxal phosphokinase; pyridoxine kinase): ATP + Pyridoxal = ADP + Pyridoxal phosphate + H+
- VMH PYDXK: ATP + Pyridoxal => h + ADP + Pyridoxal 5-phosphate
